GLI1 Isoforms and cancer characteristics
Hedgehog Pathway and GLI1 Isoforms in Human Cancer. Richard L. Carpenter, et al. Discov Med. ;13(69):105-113. PMC3632644, Figure 2

GLI1 Isoforms and cancer characteristics. GLI1 is induced by Shh, Ras, TGF-β, and PI3-K, leading to induction of PTCH, NANOG, Snail, and other genes. Conversely, GLI1 is negatively regulated by PKA and p53. GLI1 expression is linked to proliferation, EMT, cancer stemness, and tumorigenesis. Shh can induce tGLI1 activity; however, it is unknown whether non-shh pathways can regulate tGLI1. Like GLI1, tGLI1 induces PTCH expression. Importantly, tGLI1 has gained the ability to transcriptionally upregulate expression of CD24, VEGF-A, MMP-2, and MMP-9 genes, and thereby promotes migration, invasion, and angiogenesis.

Text mining of the figure suggests these Homo sapiens genes: SHH, GLI1, CD24, NANOG, VEGFA
